Enzyme: Transferred to 7.6.2.11
EC 3.6.3.31
Class: Hydrolases > Acting on acid anhydrides > Acting on acid anhydrides to catalyse transmembrane movement of substances

## Comment
Transferred entry: polyamine-transporting ATPase. Now EC 7.6.2.11, polyamine-transporting ATPase

## History
EC 3.6.3.31 created 2000, deleted 2018
